Reaction: neamine [side 1] + H(+) [side 2] + ADP [side 2] + phosphate [side 2] = neamine [side 2] + ATP [side 2] + H2O [side 2]
Mass and charge balanced. Transport between compartments.
Compounds:
- neamine (MNXM12436; chebi:65076), C12H30N4O6, charge 4, SMILES [NH3+]C[C@H]1O[C@H](O[C@H]2[C@H](O)[C@@H](O)[C@H]([NH3+])C[C@@H]2[NH3+])[C@H]([NH3+])[C@@H](O)[C@@H]1O
- H(+) (MNXM1; mnx:PROTON), H, charge 1, SMILES [H+]
- ADP (MNXM40333; chebi:456216), C10H12N5O10P2, charge -3, SMILES NC1=NC=NC2=C1N=CN2[C@@H]1O[C@H](COP(=O)([O-])OP(=O)([O-])[O-])[C@@H](O)[C@H]1O
- phosphate (MNXM9; chebi:43474), HO4P, charge -2, SMILES [H]OP(=O)([O-])[O-]
- ATP (MNXM3; chebi:30616), C10H12N5O13P3, charge -4, SMILES NC1=NC=NC2=C1N=CN2[C@@H]1O[C@H](COP(=O)([O-])OP(=O)([O-])OP(=O)([O-])[O-])[C@@H](O)[C@H]1O
- H2O (WATER; mnx:WATER), H2O, charge 0, SMILES [H]O[H]

The same reaction in each source database:
- ModelSEED: H2O [inside] + ATP [inside] + Neamine [inside] = ADP [inside] + Phosphate [inside] + H+ [inside] + Neamine [outside]

Names: xenobiotic-transporting ATPase; 3.6.3.44-RXN.ce.metaexp.CPD-14137_CPD-14137; ATP phosphohydrolase (steroid-exporting); ATP phosphohydrolase (xenobiotic-exporting); MDR protein; P-glycoprotein; PDR protein; multidrug-resistance protein; pleiotropic-drug-resistance protein; steroid-transporting ATPase
EC numbers: 3.6.3.44 (Transferred entry: 7.6.2.2)
Source identifiers: ModelSEED rxn18791
MetaNetX MNXR175093
